Complex: DCN-MFAP2-ELN complex
Species: Bos taurus
Database: CORUM
Functions: elastic fiber assembly
Purification: coimmunoprecipitation
Reference: PMID 11723132

Subunits (3):
- DCN (decorin): Decorin 
- ELN (elastin): Elastin 
- MFAP2 (microfibril associated protein 2): Microfibrillar-associated protein 2
